Reaction: 7,8-dihydropteroate [side 1] = 7,8-dihydropteroate [side 2]
Mass and charge balanced. Transport between compartments.
Compounds:
- 7,8-dihydropteroate (MNXM722728; chebi:17839), C14H13N6O3, charge -1, SMILES NC1=NC2=C(N=C(CNC3=CC=C(C(=O)[O-])C=C3)CN2)C(=O)N1

The same reaction in each source database:
- BiGG: Dihydropteroate [mitochondrion] = Dihydropteroate [cytosol]
- BiGG: Dihydropteroate [model boundary] = Dihydropteroate [extracellular]
- ModelSEED: Dihydropteroate [inside] = Dihydropteroate [outside]

Names: Dihydropteroate mitochondrial transport via diffusion; Dihydropteroate exchange; DHPTtm; Dihydropteroate transport via diffusion

Source identifiers: BiGG DHPTtm, BiGG EX_dhpt_e, ModelSEED rxn09768
MetaNetX MNXR142733
